Organism: Mus musculus
Source: miRTarBase
Content: experimentally tested microRNA to target interactions; genes are those of the organism named

Repressed targets with strong evidence (1):
- Il7r (interleukin 7 receptor): Luciferase reporter assay, RNA-seq, Flow cytometry; PMID 31433990

microRNA: mmu-miR-15a-3p
